MIG6-GRB2-PDGFR complex
Homo sapiens, CORUM

Functions: regulation of protein kinase activity
Purification: pull down
Reference: PMID 19815557

Subunits (3):
- ERRFI1 (ERBB receptor feedback inhibitor 1): ERBB receptor feedback inhibitor 1
- PDGFRA (platelet derived growth factor receptor alpha): Platelet-derived growth factor receptor alpha
- GRB2 (growth factor receptor bound protein 2): Growth factor receptor-bound protein 2
